Organism: Azotobacter vinelandii AvOP
Source: RegPrecise 3
Regulator type: Transcription factor
Regulation mode: repressor
Size: 5 genes in 2 operons
Method: comparative genomics reconstruction; positions are relative to the first gene's start codon

Regulated operons:
- COG1040. Site: CTGTCAACC-(15)-GGTTTACAA at -16 (score 9). Genes: COG1040 (Avin_05970): Competence protein F homolog, phosphoribosyltransferase domain; protein YhgH required for utilization of DNA as sole source of carbon and energy.
- bioB-bioF-bioH-bioC. Site: TTGTAAACC-(15)-GGTTGACAG at -139 (score 9). Genes: bioB (Avin_05980): Biotin synthase (EC 2.8.1.6); bioF (Avin_05990): 8-amino-7-oxononanoate synthase (EC 2.3.1.47); bioH (Avin_06000): hypothetical protein; bioC (Avin_06010): Biotin synthesis protein bioC.

Regulon: BirA regulon
Biological process: Biotin biosynthesis
Effector: Biotin
Regulator family: BirA
Regulator locus tag: Avin_06050
Regulog: BirA - Pseudomonadaceae
